Reaction: Apigenin <=> Vitexin
KEGG reaction R06822

[Equation]
Apigenin <=> Vitexin

[Compounds]
Vitexin (C01460, C21H20O10)
Apigenin (C01477, C15H10O5)

[Substrate-product pairs]
Vitexin / Apigenin (RC01587)

[Pathways]
Flavonoid biosynthesis (map00941)
Flavone and flavonol biosynthesis (map00944)

[Comment]
enzyme not yet characterized
